# PIM2

Organism: Mus musculus
Source: iPTMnet
Note: the organism is that of the substrates

Substrates (phosphorylation sites) (2):
- Myc (Myc proto-oncogene, bHLH transcription factor): S344 (UniProt); PMID 18438430
- Bad (BCL2-associated agonist of cell death): S112 (UniProt); PMID 10611223
